Fe-Mo cofactor biosynthesis in Chlorobaculum tepidum (strain ATCC 49652 / DSM 12025 / NBRC 103806 / TLS) (Chlorobium tepidum)

Class: Cofactor biosynthesis

Member: FeMo cofactor biosynthesis protein NifB, gene nifB (CT1540), UniProt Q8KC85, EC 4.-.-.-
  Cofactors: [4Fe-4S] cluster
  Function: Involved in the biosynthesis of the iron-molybdenum cofactor (FeMo-co or M-cluster) found in the dinitrogenase enzyme of the nitrogenase complex in nitrogen-fixing microorganisms. NifB catalyzes the crucial step of radical SAM-dependent carbide insertion that occurs concomitant with the insertion of a 9th sulfur and the rearrangement/coupling of two [4Fe-4S] clusters into a [8Fe-9S-C] cluster, the precursor to the M-cluster.
  Evidence for the pathway: curator inference (PMID:29250084)
